MNXR110060: glycoprotein-fucosylgalactoside alpha-N-acetylgalactosaminyltransferase

Reaction: UDP + G00072 = UDP-N-acetyl-D-galactosamine + VI2Fuc-nLc6
Not balanced or not checked.
Compounds:
- UDP (MNXM1102130; keggG:G10619)
- G00072 (MNXM9292; keggG:G00072)
- UDP-N-acetyl-D-galactosamine (MNXM730213; keggG:G10611)
- VI2Fuc-nLc6 (MNXM735741; keggG:G00071)
EC numbers: 2.4.1.40 (glycoprotein-fucosylgalactoside alpha-N-acetylgalactosaminyltransferase)

The same reaction in each source database:
- KEGG R06193: UDP-N-acetyl-D-galactosamine + VI2Fuc-nLc6 <=> UDP + G00072
